Leukotriene A4 biosynthesis in Homo sapiens (Human)

Class: Lipid metabolism

Member: Polyunsaturated fatty acid 5-lipoxygenase, gene ALOX5, UniProt P09917, EC 1.13.11.-, 1.13.11.34
  (5Z,8Z,11Z,14Z)-eicosatetraenoate + O2 => leukotriene A4 + H2O [RHEA:32307] PMID:19022417, PMID:21233389
  18-HEPE + O2 => (5S)-hydroperoxy-18-hydroxy-(7E,9E,11Z,14Z,16E)-eicosapentaenoate [RHEA:48860] PMID:17114001
  (18R)-hydroxy-(5Z,8Z,11Z,14Z,16E)-eicosapentaenoate + O2 => (5S)-hydroperoxy-(18R)-hydroxy-(6E,8Z,11Z,14Z,16E)-eicosapentaenoate [RHEA:51968] PMID:21206090
  (18S)-hydroxy-(5Z,8Z,11Z,14Z,16E)-eicosapentaenoate + O2 => (5S)-hydroperoxy-(18S)-hydroxy-(6E,8Z,11Z,14Z,16E)-eicosapentaenoate [RHEA:50204] PMID:21206090
  (5S)-hydroperoxy-(18S)-hydroxy-(6E,8Z,11Z,14Z,16E)-eicosapentaenoate => (5S,6S)-epoxy-(18S)-hydroxy-(7E,9E,11Z,14Z,16E)-eicosapentaenoate + H2O [RHEA:39107] PMID:21206090
  (5S)-hydroperoxy-(18R)-hydroxy-(6E,8Z,11Z,14Z,16E)-eicosapentaenoate => (5S,6S)-epoxy-(18R)-hydroxy-(7E,9E,11Z,14Z,16E)-eicosapentaenoate + H2O [RHEA:50268] PMID:21206090, PMID:17114001
  (5S)-hydroperoxy-18-hydroxy-(7E,9E,11Z,14Z,16E)-eicosapentaenoate => (5S,6S)-epoxy-18-hydroxy-(7E,9E,11Z,14Z,16E)-eicosapentaenoate + H2O [RHEA:50844] PMID:17114001
  (5Z,8Z,11Z,14Z)-eicosatetraenoate + O2 => (5S)-hydroperoxy-(6E,8Z,11Z,14Z)-eicosatetraenoate [RHEA:17485] PMID:19022417, PMID:22516296, PMID:23246375, PMID:24282679, PMID:24893149, PMID:8615788, PMID:8631361
  (15S)-hydroxy-(5Z,8Z,11Z,13E)-eicosatetraenoate + O2 => (5S)-hydroperoxy-(15S)-hydroxy-(6E,8Z,11Z,13E)-eicosatetraenoate [RHEA:48624] PMID:31664810, PMID:8615788
  (5S)-hydroperoxy-(6E,8Z,11Z,14Z)-eicosatetraenoate => leukotriene A4 + H2O [RHEA:17961] PMID:24282679, PMID:24893149, PMID:8631361
  (5Z,8Z,11Z,14Z)-eicosatetraenoate + O2 => (8S)-hydroperoxy-(5Z,9E,11Z,14Z)-eicosatetraenoate [RHEA:38675] PMID:23246375
  (5Z,8Z,11Z,14Z)-eicosatetraenoate + O2 => (12S)-hydroperoxy-(5Z,8Z,10E,14Z)-eicosatetraenoate [RHEA:10428] PMID:23246375
  (5Z,8Z)-eicosadienoate + O2 = (5S)-hydroperoxy-(6E,8Z)-eicosadienoate [RHEA:62644] PMID:8631361
  (12S)-hydroxy-(5Z,8Z,10E,14Z)-eicosatetraenoate + O2 = (5S)-hydroperoxy-(12S)-hydroxy-(6E,8Z,10E,14Z)-eicosatetraenoate [RHEA:62648] PMID:8631361
  (5Z,8Z,11Z,14Z,17Z)-eicosapentaenoate + O2 => (5S)-hydroperoxy-(6E,8Z,11Z,14Z,17Z)-eicosapentaenoate [RHEA:62600] PMID:31664810
  (4Z,7Z,10Z,13Z,16Z,19Z)-docosahexaenoate + O2 => (14S)-hydroperoxy-(4Z,7Z,10Z,12E,16Z,19Z)-docosahexaenoate [RHEA:41332] PMID:32404334
  (4Z,7Z,10Z,13Z,16Z,19Z)-docosahexaenoate + O2 => (7S)-hydroperoxy-(4Z,8E,10Z,13Z,16Z,19Z)-docosahexaenoate [RHEA:64668] PMID:32404334, PMID:31664810
  (4Z,7Z,10Z,13Z,16Z,19Z)-docosahexaenoate + O2 => (17S)-hydroperoxy-(4Z,7Z,10Z,13Z,15E,19Z)-docosahexaenoate [RHEA:50840] PMID:32404334
  (5S)-hydroperoxy-(6E,8Z,11Z,14Z,17Z)-eicosapentaenoate => leukotriene A5 + H2O [RHEA:85591] PMID:32841762
  Cofactors: Fe cation
  Regulation: Undergoes a sequential loss of the oxygenase and pseudoperoxidase activities which is dependent on the structural characteristics of the substrate for the reaction, on oxygen concentration and on exposure to phospholipids and calcium (PubMed:8631361). 15-HETE and other 15-mono-hydroxyeicosanoids exhibit the highest inhibitory potencies in their capability of suppressing 5-lipoxygenation of arachidonic acid, whereas the other HETEs, (5S,15S)-dihydroxy-(6E,8Z,11Z,13E)-eicosatetraenoic acid (5,15-diHETE) as well as octadecanoids, are modest or poor inhibitors (PubMed:8615788). The formation of (5S)-hydroperoxy-(15S)-hydroxy-(6E,8Z,11Z,13E)-eicosatetraenoate is strongly stimulated by either hydroperoxypolyenoic fatty acids or arachidonic acid (PubMed:8615788). Arachidonate 5-lipoxygenase and leukotriene A4 synthase activities are allosterically increased by ATP (PubMed:24893149).
  Location: Cytoplasm. Nucleus matrix. Nucleus membrane; Peripheral membrane protein. Cytoplasm, perinuclear region. Cytoplasm, cytosol. Nucleus envelope. Nucleus intermembrane space
  Evidence for the pathway: experimental (PMID:8631361)
